Organism: Arabidopsis thaliana
Source: PlantRegMap (part 2 of 8)

- RBP47C (AT1G47490), RNA-binding protein 47C: ChIP-seq (seedling)
- AT1G47497, Polynucleotidyl transferase, ribonuclease H-like superfamily protein: ChIP-seq (seedling)
- AT1G47570, RING/U-box superfamily protein: ChIP-seq (seedling)
- OSB1 (AT1G47720), Primosome PriB/single-strand DNA-binding protein: ChIP-seq (seedling)
- PEX11A (AT1G47750), peroxin 11A: ChIP-seq (seedling)
- ATE2F2 (AT1G47870), winged-helix DNA-binding transcription factor family protein: ChIP-seq (seedling)
- RLP7 (AT1G47890), receptor like protein 7: ChIP-seq (seedling)
- AT1G47970, nucleolin: ChIP-seq (seedling)
- GA2OX4 (AT1G47990), gibberellin 2-oxidase 4: ChIP-seq (seedling)
- ECT7 (AT1G48110), evolutionarily conserved C-terminal region 7: ChIP-seq (seedling)
- DPMS3 (AT1G48140), dolichol-phosphate mannosyltransferase-like protein: ChIP-seq (seedling)
- AT1G48170, proteasome assembly chaperone: ChIP-seq (seedling)
- MIR161 (AT1G48267), ncRNA: ChIP-seq (seedling)
- AT1G48280, hydroxyproline-rich glycoprotein family protein: ChIP-seq (seedling)
- CHR18 (AT1G48310), chromatin remodeling factor18: ChIP-seq (seedling)
- AT1G48315, ncRNA: ChIP-seq (seedling)
- AT1G48430, Dihydroxyacetone kinase: ChIP-seq (seedling)
- AT1G48450, alanine-tRNA ligase, putative (DUF760): ChIP-seq (seedling)
- GATB (AT1G48520), GLU-ADT subunit B: ChIP-seq (seedling)
- AT1G48560, uncharacterized protein: ChIP-seq (seedling)
- AT1G48580, nuclear localized protein: ChIP-seq (seedling)
- AT1G48598: ChIP-seq (seedling)
- PMEAMT (AT1G48600), S-adenosyl-L-methionine-dependent methyltransferases superfamily protein: ChIP-seq (seedling)
- RACK1B_AT (AT1G48630), receptor for activated C kinase 1B: ChIP-seq (seedling)
- PEX3 (AT1G48635), peroxin 3: ChIP-seq (seedling)
- AT1G48740, 2-oxoglutarate (2OG) and Fe(II)-dependent oxygenase superfamily protein: ChIP-seq (seedling)
- AT1G48830, Ribosomal protein S7e family protein: ChIP-seq (seedling)
- TBL7 (AT1G48880), TRICHOME BIREFRINGENCE-LIKE 7: ChIP-seq (seedling)
- NUC-L1 (AT1G48920), nucleolin like 1: ChIP-seq (seedling)
- AT1G48953, uncharacterized protein: ChIP-seq (seedling)
- AT1G49010, Duplicated homeodomain-like superfamily protein: ChIP-seq (seedling)
- AT1G49150, uncharacterized protein: ChIP-seq (seedling)
- AT1G49210, RING/U-box superfamily protein: ChIP-seq (seedling)
- AT1G49220, RING/U-box superfamily protein: ChIP-seq (seedling)
- AT1G49230, RING/U-box superfamily protein: ChIP-seq (seedling)
- AT1G49245, Prefoldin chaperone subunit family protein: ChIP-seq (seedling)
- ATPI4K ALPHA (AT1G49340), Phosphatidylinositol 3- and 4-kinase family protein: ChIP-seq (seedling)
- TOM6 (AT1G49410), translocase of the outer mitochondrial membrane 6: ChIP-seq (seedling)
- AT1G49500, transcription initiation factor TFIID subunit 1b-like protein: ChIP-seq (seedling)
- AT1G49580, Calcium-dependent protein kinase (CDPK) family protein: ChIP-seq (seedling)
- AT1G49590, C2H2 and C2HC zinc fingers superfamily protein: ChIP-seq (seedling)
- RBP47A (AT1G49600), RNA-binding protein 47A: ChIP-seq (seedling)
- ICK5 (AT1G49620), Cyclin-dependent kinase inhibitor family protein: ChIP-seq (seedling)
- CXE5 (AT1G49660), carboxyesterase 5: ChIP-seq (seedling)
- NQR (AT1G49670), ARP protein (REF): ChIP-seq (seedling)
- FUT12 (AT1G49710), fucosyltransferase 12: ChIP-seq (seedling)
- AT1G49840, glutamyl-tRNA (Gln) amidotransferase subunit A (DUF620): ChIP-seq (seedling)
- AT1G49850, RING/U-box superfamily protein: ChIP-seq (seedling)
- BUB3.2 (AT1G49910), Transducin/WD40 repeat-like superfamily protein: ChIP-seq (seedling)
- CLPR1 (AT1G49970), CLP protease proteolytic subunit 1: ChIP-seq (seedling)
- AT1G49975, photosystem I reaction center subunit N: ChIP-seq (seedling)
- AT1G50000, methyltransferase: ChIP-seq (seedling)
- TUA2 (AT1G50010), tubulin alpha-2 chain: ChIP-seq (seedling)
- AT1G50020, tubulin alpha-6 chain: ChIP-seq (seedling)
- SIRB (AT1G50170), sirohydrochlorin ferrochelatase B: ChIP-seq (seedling)
- ALATS (AT1G50200), Alanyl-tRNA synthetase: ChIP-seq (seedling)
- FU (AT1G50240), kinase family with ARM repeat domain-containing protein: ChIP-seq (seedling)
- FTSH1 (AT1G50250), FTSH protease 1: ChIP-seq (seedling)
- NTMC2T5.1 (AT1G50260), N-terminal-transmembrane-C2 domain type 5.1: ChIP-seq (seedling)
- TAF15 (AT1G50300), TBP-associated factor 15: ChIP-seq (seedling)
- AT1G50510, indigoidine synthase A family protein: ChIP-seq (seedling)
- CYP705A25 (AT1G50560), cytochrome P450, family 705, subfamily A, polypeptide 25: ChIP-seq (seedling)
- AT1G50575, Putative lysine decarboxylase family protein: ChIP-seq (seedling)
- AT1G50580, UDP-Glycosyltransferase superfamily protein: ChIP-seq (seedling)
- AT1G50620, RING/FYVE/PHD zinc finger superfamily protein: ChIP-seq (seedling)
- GDC1 (AT1G50900), Ankyrin repeat family protein: ChIP-seq (seedling)
- AT1G51090, Heavy metal transport/detoxification superfamily protein: ChIP-seq (seedling)
- AT1G51380, DEA(D/H)-box RNA helicase family protein: ChIP-seq (seedling)
- NFU5 (AT1G51390), NFU domain protein 5: ChIP-seq (seedling)
- TRO (AT1G51450), TRAUCO: ChIP-seq (seedling)
- AT1G51560, Pyridoxamine 5'-phosphate oxidase family protein: ChIP-seq (seedling)
- MSR2 (AT1G51630), O-fucosyltransferase family protein: ChIP-seq (seedling)
- MKK4 (AT1G51660), mitogen-activated protein kinase kinase 4: ChIP-seq (seedling)
- AT1G51670, uncharacterized protein: ChIP-seq (seedling)
- AT1G51805, Leucine-rich repeat protein kinase family protein: ChIP-seq (seedling)
- AT1G51840, kinase-like protein: ChIP-seq (seedling)
- ROPGEF11 (AT1G52240), rop guanine nucleotide exchange factor-like protein: ChIP-seq (seedling)
- ABA2 (AT1G52340), NAD(P)-binding Rossmann-fold superfamily protein: ChIP-seq (seedling)
- FRS6 (AT1G52520), FAR1-related sequence 6: ChIP-seq (seedling)
- AT1G52590, Putative thiol-disulfide oxidoreductase DCC: ChIP-seq (seedling)
- AT1G52600, Peptidase S24/S26A/S26B/S26C family protein: ChIP-seq (seedling)
- AT1G52620, Pentatricopeptide repeat (PPR) superfamily protein: ChIP-seq (seedling)
- AT1G52640, Pentatricopeptide repeat (PPR) superfamily protein: ChIP-seq (seedling)
- LEA7 (AT1G52690), Late embryogenesis abundant protein (LEA) family protein: ChIP-seq (seedling)
- AT1G52750, alpha/beta-Hydrolases superfamily protein: ChIP-seq (seedling)
- GPCR (AT1G52920), G protein coupled receptor: ChIP-seq (seedling)
- AT1G52930, Ribosomal RNA processing Brix domain protein: ChIP-seq (seedling)
- DD11 (AT1G52970), downregulated in DIF1 11: ChIP-seq (seedling)
- AtNug2 (AT1G52980), GTP-binding family protein: ChIP-seq (seedling)
- DRP5A (AT1G53140), Dynamin related protein 5A: ChIP-seq (seedling)
- AT1G53200, TAF RNA polymerase I subunit A: ChIP-seq (seedling)
- AT1G53340, Cysteine/Histidine-rich C1 domain family protein: ChIP-seq (seedling)
- AT1G53380, hypothetical protein (DUF641): ChIP-seq (seedling)
- AT1G53460, craniofacial development protein: ChIP-seq (seedling)
- FAP3 (AT1G53520), Chalcone-flavanone isomerase family protein: ChIP-seq (seedling)
- AT1G53540, HSP20-like chaperones superfamily protein: ChIP-seq (seedling)
- GLY3 (AT1G53580), glyoxalase II 3: ChIP-seq (seedling)
- AT1G53690, DNA directed RNA polymerase, 7 kDa subunit: ChIP-seq (seedling)
- CYP59 (AT1G53720), cyclophilin 59: ChIP-seq (seedling)
- AT1G53780, 26S proteasome regulatory complex ATPase: ChIP-seq (seedling)
- AT1G53790, F-box and associated interaction domains-containing protein: ChIP-seq (seedling)
- AT1G53800, muscle M-line assembly protein: ChIP-seq (seedling)
- PAE1 (AT1G53850), 20S proteasome alpha subunit E1: ChIP-seq (seedling)
- UBP1A (AT1G54080), oligouridylate-binding protein 1A: ChIP-seq (seedling)
- ALDH7B4 (AT1G54100), aldehyde dehydrogenase 7B4: ChIP-seq (seedling)
- AT1G54110, Membrane fusion protein Use1: ChIP-seq (seedling)
- TAFII21 (AT1G54140), TATA binding protein associated factor 21kDa subunit: ChIP-seq (seedling)
- AT1G54220, Dihydrolipoamide acetyltransferase, long form protein: ChIP-seq (seedling)
- AT1G54230, Winged helix-turn-helix transcription repressor DNA-binding protein: ChIP-seq (seedling)
- AT1G54290, Translation initiation factor SUI1 family protein: ChIP-seq (seedling)
- ICDH (AT1G54340), isocitrate dehydrogenase: ChIP-seq (seedling)
- AT1G54355, ncRNA: ChIP-seq (seedling)
- GAMMA-H2AX (AT1G54690), gamma histone : ChIP-seq (seedling)
- AT1G54700, uncharacterized protein: ChIP-seq (seedling)
- AT1G55040, zinc finger (Ran-binding) family protein: ChIP-seq (seedling)
- AT1G55340, hypothetical protein (DUF1639): ChIP-seq (seedling)
- DEK1 (AT1G55350), calpain-type cysteine protease family: ChIP-seq (seedling)
- EDA11 (AT1G55420), Cysteine/Histidine-rich C1 domain family protein: ChIP-seq (seedling)
- AT1G55450, S-adenosyl-L-methionine-dependent methyltransferases superfamily protein: ChIP-seq (seedling)
- CPN60B (AT1G55490), chaperonin 60 beta: ChIP-seq (seedling)
- ECT4 (AT1G55500), evolutionarily conserved C-terminal region 4: ChIP-seq (seedling)
- CLC-F (AT1G55620), chloride channel F: ChIP-seq (seedling)
- AT1G55625, tRNA-Ser: ChIP-seq (seedling)
- PRA1.G1 (AT1G55640), prenylated RAB acceptor 1.G1: ChIP-seq (seedling)
- AT1G55690, Sec14p-like phosphatidylinositol transfer family protein: ChIP-seq (seedling)
- AT1G55750, BSD domain (BTF2-like transcription factors, Synapse-associated proteins and DOS2-like proteins): ChIP-seq (seedling)
- UKL3 (AT1G55810), uridine kinase-like 3: ChIP-seq (seedling)
- AT1G55820, lysine-specific demethylase, putative (DUF1296): ChIP-seq (seedling)
- CSLE1 (AT1G55850), cellulose synthase like E1: ChIP-seq (seedling)
- UPL1 (AT1G55860), LOW protein: E3 ubiquitin ligase-like protein: ChIP-seq (seedling)
- AT1G55915, zinc ion binding protein: ChIP-seq (seedling)
- AT1G55930, CBS domain-containing protein / transporter associated domain-containing protein: ChIP-seq (seedling)
- HAC4 (AT1G55970), histone acetyltransferase of the CBP family 4: ChIP-seq (seedling)
- AT1G56020, serine/arginine repetitive matrix-like protein: ChIP-seq (seedling)
- AT1G56085, Cyclophilin: ChIP-seq (seedling)
- AT1G56140, Leucine-rich repeat transmembrane protein kinase: ChIP-seq (seedling)
- AT1G56165, ncRNA: ChIP-seq (seedling)
- NF-YC2 (AT1G56170), nuclear factor Y, subunit C2: ChIP-seq (seedling)
- MDO1 (AT1G56260), telomere-capping, CST complex subunit: ChIP-seq (seedling)
- CRT1a (AT1G56340), calreticulin 1a: ChIP-seq (seedling)
- AT1G56345, Pseudouridine synthase family protein: ChIP-seq (seedling)
- AT1G56350, Peptide chain release factor 2: ChIP-seq (seedling)
- TPR5 (AT1G56440), Tetratricopeptide repeat (TPR)-like superfamily protein: ChIP-seq (seedling)
- PBG1 (AT1G56450), 20S proteasome beta subunit G1: ChIP-seq (seedling)
- AT1G56500, haloacid dehalogenase-like hydrolase family protein: ChIP-seq (seedling)
- AT1G56540, Disease resistance protein (TIR-NBS-LRR class) family: ChIP-seq (seedling)
- PGN (AT1G56570), Tetratricopeptide repeat (TPR)-like superfamily protein: ChIP-seq (seedling)
- AT1G58037, Cysteine/Histidine-rich C1 domain family protein: ChIP-seq (seedling)
- TCP8 (AT1G58100), TCP family transcription factor: ChIP-seq (seedling)
- AT1G58170, Disease resistance-responsive (dirigent-like protein) family protein: ChIP-seq (seedling)
- AT1G58225, uncharacterized protein: ChIP-seq (seedling)
- AT1G58602, LRR and NB-ARC domains-containing disease resistance protein: ChIP-seq (seedling)
- AT1G59570, tRNA-Ser: ChIP-seq (seedling)
- BPEp (AT1G59640), transcription factor BIG PETAL P (BPE): ChIP-seq (seedling)
- ALA3 (AT1G59820), aminophospholipid ATPase 3: ChIP-seq (seedling)
- CCB4 (AT1G59840), cofactor assembly of complex C: ChIP-seq (seedling)
- AT1G59910, Actin-binding FH2 (formin homology 2) family protein: ChIP-seq (seedling)
- BGLU4 (AT1G60090), beta glucosidase 4: ChIP-seq (seedling)
- PUB19 (AT1G60190), ARM repeat superfamily protein: ChIP-seq (seedling)
- ARPC3 (AT1G60430), actin-related protein C3: ChIP-seq (seedling)
- AT1G60505, ncRNA: ChIP-seq (seedling)
- AT1G60545, ncRNA: ChIP-seq (seedling)
- AT1G60570, Galactose oxidase/kelch repeat superfamily protein: ChIP-seq (seedling)
- AT1G60690, NAD(P)-linked oxidoreductase superfamily protein: ChIP-seq (seedling)
- AT1G60720, RNA-directed DNA polymerase (reverse transcriptase)-related family protein: ChIP-seq (seedling)
- AT1G60970, SNARE-like superfamily protein: ChIP-seq (seedling)
- AT1G61050, alpha 1,4-glycosyltransferase family protein: ChIP-seq (seedling)
- EDA16 (AT1G61140), SNF2 domain-containing protein / helicase domain-containing protein / zinc finger protein-like protein: ChIP-seq (seedling)
- DWA3 (AT1G61210), Transducin/WD40 repeat-like superfamily protein: ChIP-seq (seedling)
- SD1-29 (AT1G61380), S-domain-1 29: ChIP-seq (seedling)
- AT1G61410, DNA double-strand break repair and VJ recombination XRCC4: ChIP-seq (seedling)
- AT1G61415, CAP-gly domain linker: ChIP-seq (seedling)
- AT1G61430, S-locus lectin protein kinase family protein: ChIP-seq (seedling)
- AT1G61460, G-type lectin S-receptor-like Serine/Threonine-kinase: ChIP-seq (seedling)
- AT1G61540, Galactose oxidase/kelch repeat superfamily protein: ChIP-seq (seedling)
- TIM13 (AT1G61570), translocase of the inner mitochondrial membrane 13: ChIP-seq (seedling)
- GPT2 (AT1G61800), glucose-6-phosphate/phosphate translocator 2: ChIP-seq (seedling)
- BGLU45 (AT1G61810), beta-glucosidase 45: ChIP-seq (seedling)
- AT1G61840, Cysteine/Histidine-rich C1 domain family protein: ChIP-seq (seedling)
- APR2 (AT1G62180), 5'adenylylphosphosulfate reductase 2: ChIP-seq (seedling)
- WRKY6 (AT1G62300), WRKY family transcription factor: ChIP-seq (seedling)
- AT1G62310, transcription factor jumonji (jmjC) domain-containing protein: ChIP-seq (seedling)
- RPF2 (AT1G62670), rna processing factor 2: ChIP-seq (seedling)
- NG1 (AT1G62720), Pentatricopeptide repeat (PPR-like) superfamily protein: ChIP-seq (seedling)
- SCO1 (AT1G62750), Translation elongation factor EFG/EF2 protein: ChIP-seq (seedling)
- ASP4 (AT1G62800), aspartate aminotransferase 4: ChIP-seq (seedling)
- AT1G63220, Calcium-dependent lipid-binding (CaLB domain) family protein: ChIP-seq (seedling)
- AT1G63290, Aldolase-type TIM barrel family protein: ChIP-seq (seedling)
- BSK7 (AT1G63500), kinase with tetratricopeptide repeat domain-containing protein: ChIP-seq (seedling)
- AT1G63640, P-loop nucleoside triphosphate hydrolases superfamily protein with CH (Calponin Homology) domain-containing protein: ChIP-seq (seedling)
- SPPL2 (AT1G63690), SIGNAL PEPTIDE PEPTIDASE-LIKE 2: ChIP-seq (seedling)
- IMP4 (AT1G63780), Ribosomal RNA processing Brix domain protein: ChIP-seq (seedling)
- UBC5 (AT1G63800), ubiquitin-conjugating enzyme 5: ChIP-seq (seedling)
- AT1G63850, BTB/POZ domain-containing protein: ChIP-seq (seedling)
- AT1G63855, Putative methyltransferase family protein: ChIP-seq (seedling)
- AT1G63950, Heavy metal transport/detoxification superfamily protein: ChIP-seq (seedling)
- ISPF (AT1G63970), isoprenoid F: ChIP-seq (seedling)
- AT1G64050, uncharacterized protein: ChIP-seq (seedling)
- NAC027 (AT1G64105), NAC domain containing protein 27: ChIP-seq (seedling)
- AT1G64150, Uncharacterized protein family (UPF0016): ChIP-seq (seedling)
- VHA-E3 (AT1G64200), vacuolar H+-ATPase subunit E isoform 3: ChIP-seq (seedling)
- AT1G64510, Translation elongation factor EF1B/ribosomal protein S6 family protein: ChIP-seq (seedling)
- AT1G64600, copper ion binding / methyltransferase: ChIP-seq (seedling)
- AT1G64618, ncRNA: ChIP-seq (seedling)
- AT1G64680, beta-carotene isomerase D27: ChIP-seq (seedling)
- AT1G64850, Calcium-binding EF hand family protein: ChIP-seq (seedling)
- SIGA (AT1G64860), sigma factor A: ChIP-seq (seedling)
- CDI (AT1G64980), Nucleotide-diphospho-sugar transferases superfamily protein: ChIP-seq (seedling)
- AT1G65020, plasma protein: ChIP-seq (seedling)
- Hrd1B (AT1G65040), RING/U-box superfamily protein: ChIP-seq (seedling)
- AT1G65510, uncharacterized protein: ChIP-seq (seedling)
- AT1G65820, microsomal glutathione s-transferase: ChIP-seq (seedling)
- AT1G65950, Protein kinase superfamily protein: ChIP-seq (seedling)
- AT1G66070, Translation initiation factor eIF3 subunit: ChIP-seq (seedling)
- ZFP4 (AT1G66140), zinc finger protein 4: ChIP-seq (seedling)
- CMPG1 (AT1G66160), CYS, MET, PRO, and GLY protein 1: ChIP-seq (seedling)
- AT1G66190, uncharacterized protein: ChIP-seq (seedling)
- AT1G66345, Pentatricopeptide repeat (PPR) superfamily protein: ChIP-seq (seedling)
- AT1G66500, Pre-mRNA cleavage complex II: ChIP-seq (seedling)
- SAG24 (AT1G66580), senescence associated gene 24: ChIP-seq (seedling)
- MIR163 (AT1G66725), ncRNA: ChIP-seq (seedling)
- AT1G66940, kinase-like protein: ChIP-seq (seedling)
- AT1G67340, HCP-like superfamily protein with MYND-type zinc finger: ChIP-seq (seedling)
- AT1G67360, Rubber elongation factor protein (REF): ChIP-seq (seedling)
- ASY1 (AT1G67370), DNA-binding HORMA family protein: ChIP-seq (seedling)
- AT1G67480, Galactose oxidase/kelch repeat superfamily protein: ChIP-seq (seedling)
- LOX6 (AT1G67560), PLAT/LH2 domain-containing lipoxygenase family protein: ChIP-seq (seedling)
- AT1G67680, SRP72 RNA-binding domain-containing protein: ChIP-seq (seedling)
- AT1G67690, Zincin-like metalloproteases family protein: ChIP-seq (seedling)
- AT1G67760, TCP-1/cpn60 chaperonin family protein: ChIP-seq (seedling)
- AT1G67856, RING/U-box superfamily protein: ChIP-seq (seedling)
- AT1G67900, Phototropic-responsive NPH3 family protein: ChIP-seq (seedling)
- AT1G67920, uncharacterized protein: ChIP-seq (seedling)
- AT1G67930, Golgi transport complex protein-like protein: ChIP-seq (seedling)
- ABCI17 (AT1G67940), non-intrinsic ABC protein 3: ChIP-seq (seedling)
- MAP70-1 (AT1G68060), microtubule-associated proteins 70-1: ChIP-seq (seedling)
- IDD14 (AT1G68130), indeterminate(ID)-domain 14: ChIP-seq (seedling)
- BBX27 (AT1G68190), B-box zinc finger family protein: ChIP-seq (seedling)
- AE7 (AT1G68310), MIP18 family protein (DUF59): ChIP-seq (seedling)
- AT1G68400, leucine-rich repeat transmembrane protein kinase family protein: ChIP-seq (seedling)
- AT1G68526, uncharacterized protein: ChIP-seq (seedling)
- KCS6 (AT1G68530), 3-ketoacyl-CoA synthase 6: ChIP-seq (seedling)
- AT1G68585, uncharacterized protein: ChIP-seq (seedling)
- AT1G68660, Ribosomal protein L12/ ATP-dependent Clp protease adaptor protein ClpS family protein: ChIP-seq (seedling)
- AT1G68680, SH3/FCH domain protein: ChIP-seq (seedling)
- TADA (AT1G68720), tRNA arginine adenosine deaminase: ChIP-seq (seedling)
- AT1G68820, Transmembrane Fragile-X-F-associated protein: ChIP-seq (seedling)
- STN7 (AT1G68830), Serine/Threonine kinase domain protein: ChIP-seq (seedling)
- AT1G68875, uncharacterized protein: ChIP-seq (seedling)
- PHYLLO (AT1G68890), 2-oxoglutarate decarboxylase/hydro-lyase/magnesium ion-binding protein: ChIP-seq (seedling)
- WIT2 (AT1G68910), WPP domain-interacting protein 2: ChIP-seq (seedling)
- MGP3 (AT1G68990), male gametophyte defective 3: ChIP-seq (seedling)
- AT1G69000, tRNA-Met: ChIP-seq (seedling)
- BIM2 (AT1G69010), BES1-interacting Myc-like protein 2: ChIP-seq (seedling)
- WRKY57 (AT1G69310), WRKY DNA-binding protein 57: ChIP-seq (seedling)
- AT1G69430, Son of sevenless protein: ChIP-seq (seedling)
- AT1G69485, Ribosomal L32p protein family: ChIP-seq (seedling)
- AT1G69520, S-adenosyl-L-methionine-dependent methyltransferases superfamily protein: ChIP-seq (seedling)
- AT1G69550, disease resistance protein (TIR-NBS-LRR class): ChIP-seq (seedling)
- WRKY36 (AT1G69810), WRKY DNA-binding protein 36: ChIP-seq (seedling)
- GSTU12 (AT1G69920), glutathione S-transferase TAU 12: ChIP-seq (seedling)
- AT1G70000, myb-like transcription factor family protein: ChIP-seq (seedling)
- AT1G70020, transmembrane protein, putative (DUF1163): ChIP-seq (seedling)
- LGT8 (AT1G70090), glucosyl transferase family 8: ChIP-seq (seedling)
- FH8 (AT1G70140), formin 8: ChIP-seq (seedling)
- AT1G70200, RNA-binding (RRM/RBD/RNP motifs) family protein: ChIP-seq (seedling)
- CYCD1;1 (AT1G70210), CYCLIN D1;1: ChIP-seq (seedling)
- AT1G70250, receptor serine/threonine kinase: ChIP-seq (seedling)
- ENT1 (AT1G70330), equilibrative nucleotide transporter 1: ChIP-seq (seedling)
- AT1G70350, uncharacterized protein: ChIP-seq (seedling)
- AT1G70518, ncRNA: ChIP-seq (seedling)
- CRK3 (AT1G70530), cysteine-rich RLK (RECEPTOR-like protein kinase) 3: ChIP-seq (seedling)
- AOAT2 (AT1G70580), alanine-2-oxoglutarate aminotransferase 2: ChIP-seq (seedling)
- AT1G70600, Ribosomal protein L18e/L15 superfamily protein: ChIP-seq (seedling)
- ABCB26 (AT1G70610), transporter associated with antigen processing protein 1: ChIP-seq (seedling)
- GH9B1 (AT1G70710), glycosyl hydrolase 9B1: ChIP-seq (seedling)
- CLE17 (AT1G70895), CLAVATA3/ESR-RELATED 17: ChIP-seq (seedling)
- AT1G70900, uncharacterized protein: ChIP-seq (seedling)
- SYNC3 (AT1G70980), Class II aminoacyl-tRNA and biotin synthetases superfamily protein: ChIP-seq (seedling)
- AT1G71000, Chaperone DnaJ-domain superfamily protein: ChIP-seq (seedling)
- AT1G71020, ARM repeat superfamily protein: ChIP-seq (seedling)
- AT1G71070, Core-2/I-branching beta-1,6-N-acetylglucosaminyltransferase family protein: ChIP-seq (seedling)
- AT1G71360, Galactose-binding protein: ChIP-seq (seedling)
- AT1G71370, DEA(D/H)-box RNA helicase family protein: ChIP-seq (seedling)
- PFI (AT1G71440), tubulin folding cofactor E / Pfifferling (PFI): ChIP-seq (seedling)
- AT1G71450, Integrase-type DNA-binding superfamily protein: ChIP-seq (seedling)
- AT1G71500, Rieske (2Fe-2S) domain-containing protein: ChIP-seq (seedling)
- PDE338 (AT1G71720), Nucleic acid-binding proteins superfamily: ChIP-seq (seedling)
- AT1G71740, nucleolar protein: ChIP-seq (seedling)
- AT1G71780, WD repeat protein: ChIP-seq (seedling)
- CPB (AT1G71790), Subunits of heterodimeric actin filament capping protein Capz superfamily: ChIP-seq (seedling)
- SERK1 (AT1G71830), somatic embryogenesis receptor-like kinase 1: ChIP-seq (seedling)
- AT1G71865, PyrD: ChIP-seq (seedling)
- AT1G71970, uncharacterized protein: ChIP-seq (seedling)
- FUT13 (AT1G71990), fucosyltransferase 13: ChIP-seq (seedling)
- AT1G72090, Methylthiotransferase: ChIP-seq (seedling)
- AT1G72100, late embryogenesis abundant domain-containing protein / LEA domain-containing protein: ChIP-seq (seedling)
- AT1G72141, uncharacterized protein: ChIP-seq (seedling)
- AT1G72250, Di-glucose binding protein with Kinesin motor domain-containing protein: ChIP-seq (seedling)
- ERO1 (AT1G72280), endoplasmic reticulum oxidoreductins 1: ChIP-seq (seedling)
- ERF73 (AT1G72360), Integrase-type DNA-binding superfamily protein: ChIP-seq (seedling)
- AT1G72410, COP1-interacting protein-like protein: ChIP-seq (seedling)
- EDA25 (AT1G72440), CCAAT-binding factor: ChIP-seq (seedling)
- AT1G72480, Lung seven transmembrane receptor family protein: ChIP-seq (seedling)
- AT1G72620, alpha/beta-Hydrolases superfamily protein: ChIP-seq (seedling)
- iqd8 (AT1G72670), IQ-domain 8: ChIP-seq (seedling)
- CAD1 (AT1G72680), cinnamyl-alcohol dehydrogenase: ChIP-seq (seedling)
- AT1G72690, neurofilament heavy protein: ChIP-seq (seedling)
- AT1G72855, ncRNA: ChIP-seq (seedling)
- BGAL17 (AT1G72990), beta-galactosidase 17: ChIP-seq (seedling)
- AT1G73020, anoctamin-like protein: ChIP-seq (seedling)
- VPS46.2 (AT1G73030), SNF7 family protein: ChIP-seq (seedling)
- AT1G73090, WD repeat protein: ChIP-seq (seedling)
- TBL31 (AT1G73140), trichome birefringence-like protein (DUF828): ChIP-seq (seedling)
- GTE3 (AT1G73150), global transcription factor group E3: ChIP-seq (seedling)
- AT1G73160, UDP-Glycosyltransferase superfamily protein: ChIP-seq (seedling)
- GER1 (AT1G73250), GDP-4-keto-6-deoxymannose-3,5-epimerase-4-reductase 1: ChIP-seq (seedling)
- AT1G73530, RNA-binding (RRM/RBD/RNP motifs) family protein: ChIP-seq (seedling)
- AT1G73602: ChIP-seq (seedling)
- MPK15 (AT1G73670), MAP kinase 15: ChIP-seq (seedling)
- AT1G73710, Pentatricopeptide repeat (PPR) superfamily protein: ChIP-seq (seedling)
- AT1G73770, coiled-coil protein: ChIP-seq (seedling)
- SARD1 (AT1G73805), Calmodulin binding protein-like protein: ChIP-seq (seedling)
- ESP1 (AT1G73840), hydroxyproline-rich glycoprotein family protein: ChIP-seq (seedling)
- TAF2 (AT1G73960), TBP-associated factor 2: ChIP-seq (seedling)
- AT1G73970, obscurin-like protein: ChIP-seq (seedling)
- AT1G73980, Phosphoribulokinase / Uridine kinase family: ChIP-seq (seedling)
- SPPA (AT1G73990), signal peptide peptidase: ChIP-seq (seedling)
- SS2 (AT1G74020), strictosidine synthase 2: ChIP-seq (seedling)
- ENO1 (AT1G74030), enolase 1: ChIP-seq (seedling)
- IMS1 (AT1G74040), 2-isopropylmalate synthase 1: ChIP-seq (seedling)
- AT1G74060, Ribosomal protein L6 family protein: ChIP-seq (seedling)
- SOT16 (AT1G74100), sulfotransferase 16: ChIP-seq (seedling)
- AT1G74360, Leucine-rich repeat protein kinase family protein: ChIP-seq (seedling)
- AT1G74370, RING/U-box superfamily protein: ChIP-seq (seedling)
- XXT5 (AT1G74380), xyloglucan xylosyltransferase 5: ChIP-seq (seedling)
- AT1G74400, Tetratricopeptide repeat (TPR)-like superfamily protein: ChIP-seq (seedling)
- AT1G74490, Protein kinase superfamily protein: ChIP-seq (seedling)
- AT1G74510, Galactose oxidase/kelch repeat superfamily protein: ChIP-seq (seedling)
- NRP1 (AT1G74560), NAP1-related protein 1: ChIP-seq (seedling)
- AT1G74780, Nodulin-like / Major Facilitator Superfamily protein: ChIP-seq (seedling)
- AT1G74860, uncharacterized protein: ChIP-seq (seedling)
- AT1G75140, uncharacterized protein: ChIP-seq (seedling)
- AT1G75230, DNA glycosylase superfamily protein: ChIP-seq (seedling)
- AT1G75280, NmrA-like negative transcriptional regulator family protein: ChIP-seq (seedling)
- AT1G75295, ncRNA: ChIP-seq (seedling)
- OTC (AT1G75330), ornithine carbamoyltransferase: ChIP-seq (seedling)
- AT1G75420, UDP-Glycosyltransferase superfamily protein: ChIP-seq (seedling)
- AT1G75510, Transcription initiation factor IIF, beta subunit: ChIP-seq (seedling)
- AT1G75730, uncharacterized protein: ChIP-seq (seedling)
- AT1G75740, tRNA-Thr: ChIP-seq (seedling)
- AT1G75860, DNA ligase: ChIP-seq (seedling)
- AT1G75870, uncharacterized protein: ChIP-seq (seedling)
- AT1G76020, Thioredoxin superfamily protein: ChIP-seq (seedling)
- AT1G76120, Pseudouridine synthase family protein: ChIP-seq (seedling)
- AT1G76185, NADH-ubiquinone oxidoreductase chain: ChIP-seq (seedling)
- AT1G76230, uncharacterized protein: ChIP-seq (seedling)
- FRS4 (AT1G76320), FAR1-related sequence 4: ChIP-seq (seedling)
- AT1G76380, DNA-binding bromodomain-containing protein: ChIP-seq (seedling)
- PUB43 (AT1G76390), ARM repeat superfamily protein: ChIP-seq (seedling)
- AT1G76405, outer envelope pore 21B-like protein: ChIP-seq (seedling)
- AT1G76550, Phosphofructokinase family protein: ChIP-seq (seedling)
- AT1G76670, Nucleotide-sugar transporter family protein: ChIP-seq (seedling)
- COG0212 (AT1G76730), NagB/RpiA/CoA transferase-like superfamily protein: ChIP-seq (seedling)
- AT1G76740, uncharacterized protein: ChIP-seq (seedling)
- AT1G76940, RNA-binding (RRM/RBD/RNP motifs) family protein: ChIP-seq (seedling)
- AT1G77060, Phosphoenolpyruvate carboxylase family protein: ChIP-seq (seedling)
- AT1G77145, transmembrane protein, putative (DUF506): ChIP-seq (seedling)
- AT1G77230, Tetratricopeptide repeat (TPR)-like superfamily protein: ChIP-seq (seedling)
- AT1G77250, RING/FYVE/PHD-type zinc finger family protein: ChIP-seq (seedling)
- AT1G77400, extensin-like protein: ChIP-seq (seedling)
- BGAL16 (AT1G77410), beta-galactosidase 16: ChIP-seq (seedling)
- AT1G77420, alpha/beta-Hydrolases superfamily protein: ChIP-seq (seedling)
- AT1G77480, Eukaryotic aspartyl protease family protein: ChIP-seq (seedling)
- TAPX (AT1G77490), thylakoidal ascorbate peroxidase: ChIP-seq (seedling)
- LYM3 (AT1G77630), Peptidoglycan-binding LysM domain-containing protein: ChIP-seq (seedling)
- AT1G77660, Histone H3 K4-specific methyltransferase SET7/9 family protein: ChIP-seq (seedling)
- AT1G77670, Pyridoxal phosphate (PLP)-dependent transferases superfamily protein: ChIP-seq (seedling)
- PPK1 (AT1G77720), putative protein kinase 1: ChIP-seq (seedling)
- AT1G77770, forkhead box protein, putative (DUF1644): ChIP-seq (seedling)
- ARF17 (AT1G77850), auxin response factor 17: ChIP-seq (seedling)
- AT1G77880, Galactose oxidase/kelch repeat superfamily protein: ChIP-seq (seedling)
- AT1G77992, ncRNA: ChIP-seq (seedling)
- AT1G78070, Transducin/WD40 repeat-like superfamily protein: ChIP-seq (seedling)
- AUF1 (AT1G78100), F-box family protein: ChIP-seq (seedling)
- UNE2 (AT1G78130), Major facilitator superfamily protein: ChIP-seq (seedling)
- AT1G78265, ncRNA: ChIP-seq (seedling)
- UGT85A4 (AT1G78270), UDP-glucosyl transferase 85A4: ChIP-seq (seedling)
- GSTU22 (AT1G78340), glutathione S-transferase TAU 22: ChIP-seq (seedling)
- GSTU19 (AT1G78380), glutathione S-transferase TAU 19: ChIP-seq (seedling)
- AT1G78420, RING/U-box superfamily protein: ChIP-seq (seedling)
- RHM1 (AT1G78570), rhamnose biosynthesis 1: ChIP-seq (seedling)
- MSL6 (AT1G78610), mechanosensitive channel of small conductance-like 6: ChIP-seq (seedling)
- POLD3 (AT1G78650), DNA-directed DNA polymerase: ChIP-seq (seedling)
- GGH1 (AT1G78660), gamma-glutamyl hydrolase 1: ChIP-seq (seedling)
- GGH3 (AT1G78670), gamma-glutamyl hydrolase 3: ChIP-seq (seedling)
- GGH2 (AT1G78680), gamma-glutamyl hydrolase 2: ChIP-seq (seedling)
- At1g78690p (AT1G78690), Phospholipid/glycerol acyltransferase family protein: ChIP-seq (seedling)
- AT1G78730, FBD, F-box, Skp2-like and Leucine Rich Repeat domains containing protein: ChIP-seq (seedling)
- AT1G78830, Curculin-like (mannose-binding) lectin family protein: ChIP-seq (seedling)
- AT1G78840, F-box/RNI-like/FBD-like domains-containing protein: ChIP-seq (seedling)
- UBC35 (AT1G78870), ubiquitin-conjugating enzyme 35: ChIP-seq (seedling)
- AT1G78910, Pseudouridine synthase family protein: ChIP-seq (seedling)
- VP2 (AT1G78920), vacuolar H+-pyrophosphatase 2: ChIP-seq (seedling)
- HAC1 (AT1G79000), histone acetyltransferase of the CBP family 1: ChIP-seq (seedling)
- AT1G79080, Pentatricopeptide repeat (PPR) superfamily protein: ChIP-seq (seedling)
- MC4 (AT1G79340), metacaspase 4: ChIP-seq (seedling)
- EMB1135 (AT1G79350), RING/FYVE/PHD zinc finger superfamily protein: ChIP-seq (seedling)
- RGLG4 (AT1G79380), Ca(2)-dependent phospholipid-binding protein (Copine) family: ChIP-seq (seedling)
- OCT5 (AT1G79410), organic cation/carnitine transporter5: ChIP-seq (seedling)
- AT1G79529, ncRNA: ChIP-seq (seedling)
- AT1G79540, Pentatricopeptide repeat (PPR) superfamily protein: ChIP-seq (seedling)
- FTSH12 (AT1G79560), FTSH protease 12: ChIP-seq (seedling)
- AT1G79600, Protein kinase superfamily protein: ChIP-seq (seedling)
- NHX6 (AT1G79610), Na+/H+ antiporter 6: ChIP-seq (seedling)
- AT1G79660, ephrin-A3 protein: ChIP-seq (seedling)
- AT1G79710, Major facilitator superfamily protein: ChIP-seq (seedling)
- AT1G79720, Eukaryotic aspartyl protease family protein: ChIP-seq (seedling)
- ELF7 (AT1G79730), hydroxyproline-rich glycoprotein family protein: ChIP-seq (seedling)
- AT1G79740, hAT transposon superfamily: ChIP-seq (seedling)
- NADP-ME4 (AT1G79750), NADP-malic enzyme 4: ChIP-seq (seedling)
- ENODL7 (AT1G79800), early nodulin-like protein 7: ChIP-seq (seedling)
- SGB1 (AT1G79820), Major facilitator superfamily protein: ChIP-seq (seedling)
- AT1G79890, RAD3-like DNA-binding helicase protein: ChIP-seq (seedling)
- AT1G79950, RAD3-like DNA-binding helicase protein: ChIP-seq (seedling)
- AT1G79980, tRNA-Arg: ChIP-seq (seedling)
- AT1G80040, ubiquitin system component Cue: ChIP-seq (seedling)
- AT1G80060, Ubiquitin-like superfamily protein: ChIP-seq (seedling)
- SUS2 (AT1G80070), Pre-mRNA-processing-splicing factor: ChIP-seq (seedling)
- TMM (AT1G80080), Leucine-rich repeat (LRR) family protein: ChIP-seq (seedling)
- PP2-B11 (AT1G80110), phloem protein 2-B11: ChIP-seq (seedling)
- AT1G80230, Rubredoxin-like superfamily protein: ChIP-seq (seedling)
- AT1G80290, Nucleotide-diphospho-sugar transferases superfamily protein: ChIP-seq (seedling)
- AT1G80325, ncRNA: ChIP-seq (seedling)
- AT1G80360, Pyridoxal phosphate (PLP)-dependent transferases superfamily protein: ChIP-seq (seedling)
- AT1G80380, P-loop containing nucleoside triphosphate hydrolases superfamily protein: ChIP-seq (seedling)
- AT1G80450, VQ motif-containing protein: ChIP-seq (seedling)
- AT1G80500, SNARE-like superfamily protein: ChIP-seq (seedling)
- AT1G80520, Sterile alpha motif (SAM) domain-containing protein: ChIP-seq (seedling)
- AT1G80550, Pentatricopeptide repeat (PPR) superfamily protein: ChIP-seq (seedling)
- AT1G80555, Isocitrate/isopropylmalate dehydrogenase family protein: ChIP-seq (seedling)
- AT1G80610, uncharacterized protein: ChIP-seq (seedling)
- SAR3 (AT1G80680), SUPPRESSOR OF AUXIN RESISTANCE 3: ChIP-seq (seedling)
- AT1G80700, stress response NST1-like protein: ChIP-seq (seedling)
- AT1G80745, Transcription factor TFIIIC, tau55-related protein: ChIP-seq (seedling)
- AT1G80750, Ribosomal protein L30/L7 family protein: ChIP-seq (seedling)
- PDE318 (AT1G80770), P-loop containing nucleoside triphosphate hydrolases superfamily protein: ChIP-seq (seedling)
- FDM5 (AT1G80790), XH/XS domain-containing protein: ChIP-seq (seedling)
- AT1G80865, uncharacterized protein: ChIP-seq (seedling)
- AT1G80890, GAG1At protein: ChIP-seq (seedling)
- MGT1 (AT1G80900), magnesium transporter 1: ChIP-seq (seedling)
- AT1G80910, vacuolar fusion CCZ1-like protein (DUF1712): ChIP-seq (seedling)
- AT1G80930, MIF4G domain-containing protein / MA3 domain-containing protein: ChIP-seq (seedling)
- AT1G80990, XH domain-containing protein: ChIP-seq (seedling)
- AT2G01023, uncharacterized protein: ChIP-seq (seedling)
- AT2G01090, Ubiquinol-cytochrome C reductase hinge protein: ChIP-seq (seedling)
- PAP1 (AT2G01180), production of anthocyanin pigment 1: ChIP-seq (seedling)
- QSOX2 (AT2G01270), quiescin-sulfhydryl oxidase 2: ChIP-seq (seedling)
- RPI2 (AT2G01290), ribose-5-phosphate isomerase 2: ChIP-seq (seedling)
- AT2G01330, nucleotide binding protein: ChIP-seq (seedling)
- At17.1 (AT2G01340), plastid movement impaired protein: ChIP-seq (seedling)
- QPT (AT2G01350), quinolinate phoshoribosyltransferase: ChIP-seq (seedling)
- PAHX (AT2G01490), phytanoyl-CoA dioxygenase (PhyH) family protein: ChIP-seq (seedling)
- MEE11 (AT2G01620), RNI-like superfamily protein: ChIP-seq (seedling)
- ATMAP65-6 (AT2G01910), Microtubule associated protein (MAP65/ASE1) family protein: ChIP-seq (seedling)
- SGR5 (AT2G01940), C2H2-like zinc finger protein: ChIP-seq (seedling)
- AT2G02061, Nucleotide-diphospho-sugar transferase family protein: ChIP-seq (seedling)
- ETL1 (AT2G02090), SNF2 domain-containing protein / helicase domain-containing protein: ChIP-seq (seedling)
- LCR69 (AT2G02100), low-molecular-weight cysteine-rich 69: ChIP-seq (seedling)
- PSKR1 (AT2G02220), phytosulfokin receptor 1: ChIP-seq (seedling)
- PP2-B2 (AT2G02250), phloem protein 2-B2: ChIP-seq (seedling)
- SKIP3 (AT2G02350), SKP1 interacting partner 3: ChIP-seq (seedling)
- PP2-B10 (AT2G02360), phloem protein 2-B10: ChIP-seq (seedling)
- AT2G02370, SNARE associated Golgi protein family: ChIP-seq (seedling)
- LOV1 (AT2G02450), NB-ARC domain-containing disease resistance protein: ChIP-seq (seedling)
- AT2G02570, nucleic acid binding/RNA binding protein: ChIP-seq (seedling)
- AT2G02660, F-box associated ubiquitination effector family protein: ChIP-seq (seedling)
- APK2B (AT2G02800), protein kinase 2B: ChIP-seq (seedling)
- SUT2 (AT2G02860), sucrose transporter 2: ChIP-seq (seedling)
- AT2G02970, GDA1/CD39 nucleoside phosphatase family protein: ChIP-seq (seedling)
- AT2G03020, Heat shock protein HSP20/alpha crystallin family: ChIP-seq (seedling)
- AT2G03140, alpha/beta-Hydrolases superfamily protein: ChIP-seq (seedling)
- MIR398a (AT2G03445), miscRNA: ChIP-seq (seedling)
- AT2G03550, alpha/beta-Hydrolases superfamily protein: ChIP-seq (seedling)
- SPR1 (AT2G03680), spiral1: ChIP-seq (seedling)
- AT2G03690, coenzyme Q biosynthesis Coq4 family protein / ubiquinone biosynthesis Coq4 family protein: ChIP-seq (seedling)
- AT2G03780, Translin family protein: ChIP-seq (seedling)
- AT2G03790, tRNA-Val: ChIP-seq (seedling)
- CR88 (AT2G04030), Chaperone protein htpG family protein: ChIP-seq (seedling)
- LACS8 (AT2G04350), AMP-dependent synthetase and ligase family protein: ChIP-seq (seedling)
- AT2G04378, Beta-galactosidase related protein: ChIP-seq (seedling)
- AT2G04390, Ribosomal S17 family protein: ChIP-seq (seedling)
- AT2G04400, Aldolase-type TIM barrel family protein: ChIP-seq (seedling)
- NUDT5 (AT2G04430), nudix hydrolase homolog 5: ChIP-seq (seedling)
- AT2G04500, Cysteine/Histidine-rich C1 domain family protein: ChIP-seq (seedling)
- ZAP1 (AT2G04880), zinc-dependent activator protein-1: ChIP-seq (seedling)
- AT2G05220, Ribosomal S17 family protein: ChIP-seq (seedling)
- AT2G05760, Xanthine/uracil permease family protein: ChIP-seq (seedling)
- AT2G05812, ncRNA: ChIP-seq (seedling)
- AT2G05910, LURP-one-like protein (DUF567): ChIP-seq (seedling)
- PSBX (AT2G06520), photosystem II subunit X: ChIP-seq (seedling)
- AT2G11890, adenylate cyclase: ChIP-seq (seedling)
- AT2G12461, uncharacterized protein: ChIP-seq (seedling)
- AGT (AT2G13360), alanine:glyoxylate aminotransferase: ChIP-seq (seedling)
- AT2G13550, uncharacterized protein: ChIP-seq (seedling)
- NAD-ME1 (AT2G13560), NAD-dependent malic enzyme 1: ChIP-seq (seedling)
- AT2G13665, ncRNA: ChIP-seq (seedling)
- SERK5 (AT2G13800), somatic embryogenesis receptor-like kinase 5: ChIP-seq (seedling)
- AT2G14460, uncharacterized protein: ChIP-seq (seedling)
- AT2G14860, Peroxisomal membrane 22 kDa (Mpv17/PMP22) family protein: ChIP-seq (seedling)
- AT2G14910, MAR-binding filament-like protein: ChIP-seq (seedling)
- UGT73B5 (AT2G15480), UDP-glucosyl transferase 73B5: ChIP-seq (seedling)
- UGT73B4 (AT2G15490), UDP-glycosyltransferase 73B4: ChIP-seq (seedling)
- AT2G15695, peptide methionine sulfoxide reductase (Protein of unknown function DUF829, transmembrane 53): ChIP-seq (seedling)
- MEE14 (AT2G15890), maternal effect embryo arrest 14: ChIP-seq (seedling)
- KCS9 (AT2G16280), 3-ketoacyl-CoA synthase 9: ChIP-seq (seedling)
- THY-1 (AT2G16370), thymidylate synthase 1: ChIP-seq (seedling)
- AT2G16380, Sec14p-like phosphatidylinositol transfer family protein: ChIP-seq (seedling)
- ADC1 (AT2G16500), arginine decarboxylase 1: ChIP-seq (seedling)
- ASE1 (AT2G16570), GLN phosphoribosyl pyrophosphate amidotransferase 1: ChIP-seq (seedling)
- TOC132 (AT2G16640), multimeric translocon complex in the outer envelope membrane 132: ChIP-seq (seedling)
- AT2G16660, Major facilitator superfamily protein: ChIP-seq (seedling)
- AT2G16760, Calcium-dependent phosphotriesterase superfamily protein: ChIP-seq (seedling)
- AT2G16880, Pentatricopeptide repeat (PPR) superfamily protein: ChIP-seq (seedling)
- MEE15 (AT2G16970), Major facilitator superfamily protein: ChIP-seq (seedling)
- AT2G17030, F-box SKIP23-like protein (DUF295): ChIP-seq (seedling)
- NAC036 (AT2G17040), NAC domain containing protein 36: ChIP-seq (seedling)
- AT2G17060, Disease resistance protein (TIR-NBS-LRR class) family: ChIP-seq (seedling)
- AT2G17140, Pentatricopeptide repeat (PPR) superfamily protein: ChIP-seq (seedling)
- DSK2 (AT2G17200), ubiquitin family protein: ChIP-seq (seedling)
- EXL5 (AT2G17230), EXORDIUM like 5: ChIP-seq (seedling)
- HSK (AT2G17265), homoserine kinase: ChIP-seq (seedling)
- AT2G17280, Phosphoglycerate mutase family protein: ChIP-seq (seedling)
- AT2G17350, beta-mannosyltransferase-like protein: ChIP-seq (seedling)
- AT2G17360, Ribosomal protein S4 (RPS4A) family protein: ChIP-seq (seedling)
- AKR2B (AT2G17390), ankyrin repeat-containing 2B: ChIP-seq (seedling)
- PIRL5 (AT2G17440), plant intracellular ras group-related LRR 5: ChIP-seq (seedling)
- AT2G17525, Pentatricopeptide repeat (PPR) superfamily protein: ChIP-seq (seedling)
- AT2G17580, Polynucleotide adenylyltransferase family protein: ChIP-seq (seedling)
- AT2G17600, Cysteine/Histidine-rich C1 domain family protein: ChIP-seq (seedling)
- AT2G17670, Tetratricopeptide repeat (TPR)-like superfamily protein: ChIP-seq (seedling)
- AT2G17710, Big1: ChIP-seq (seedling)
- MCA2 (AT2G17780), PLAC8 family protein: ChIP-seq (seedling)
- ERD7 (AT2G17840), Senescence/dehydration-associated protein-like protein: ChIP-seq (seedling)
- CSP3 (AT2G17870), cold shock domain protein 3: ChIP-seq (seedling)
- AT2G17930, Phosphatidylinositol 3- and 4-kinase family protein with FAT domain-containing protein: ChIP-seq (seedling)
- AT2G17940, WEB family protein (DUF827): ChIP-seq (seedling)
- ATSLY1 (AT2G17980), Sec1/munc18-like (SM) proteins superfamily: ChIP-seq (seedling)
- PIN1AT (AT2G18040), peptidylprolyl cis/trans isomerase, NIMA-interacting 1: ChIP-seq (seedling)
- AT2G18193, P-loop containing nucleoside triphosphate hydrolases superfamily protein: ChIP-seq (seedling)
- AT2G18210, uncharacterized protein: ChIP-seq (seedling)
- AT2G18240, Rer1 family protein: ChIP-seq (seedling)
- COAD (AT2G18250), 4-phosphopantetheine adenylyltransferase: ChIP-seq (seedling)

Regulon: PIF4 regulon
Regulator gene: AT2G43010, phytochrome interacting factor 4
